Pathway figure: Biological role of MALAT1 in cyclin D1, miR-363-3p and Mcl1 gene regulations
Paper: Transcript-level regulation of MALAT1-mediated cell cycle and apoptosis genes using dual MEK/Aurora kinase inhibitor “BI-847325” on anaplastic thyroid carcinoma. Hilda Samimi, et al. Daru. 2019 Jun;27(1):1-7. PMC6592994, Graphical abstract
Possible Homo sapiens genes, matched automatically to the figure's text: HRAS, KRAS, NRAS, ARAF, BRAF, RAF1, MAP2K1, MAP2K2, MCL1, CTNNB1, MAPK3, MAPK1, AXIN1, AXIN2, APC, FZD5, FZD7, FZD9, FZD2, FZD3, FZD1, FZD4, FZD6, FZD8, FZD10, GSK3A, GSK3B

Caption: Schematic representation of the biological role of MALAT1 in cyclin D1, miR-363-3p and Mcl1 gene regulations. Stimulation of receptor tyrosine kinase (RTK) by growth factors (GFs) phosphorylates RAS that subsequently activates RAF. Then, RAF phosphorylates MEK. Consequently, activated MEK phosphorylates ERK downstream effector, leading to the MALAT1 gene expression. MALAT1 is a negative regulator of Mcl1 mRNA by sponging of miR-363-3p. In addition, MALAT1 leads to Axin1 and APC downregulation and Wnt/β-catenin signaling pathway activation. Stable β-catenin translocates from the cytoplasm to the nucleus and promotes cyclin D1 gene expression.
